Text mining of the figure suggests these Homo sapiens genes: SLC2A4, TYR, IRS1, IRS4, IRS2, PRKCA, PRKCE, PRKCG, PRKCH, PRKCQ, PRKCB, PRKCD, PRKCI, PRKCZ, PRKD3, PIK3CA, PIK3CG, PIK3R3, PIK3R4, PIK3CB, PIK3CD, PIK3R5, PIK3R6, MAPK8, MAPK9, MAPK10, CHUK, IKBKG, IKBKB, PDK1, NFKB1, NFKB2, REL, RELA, RELB, CSNK2A1, CSNK2A2, CSNK2B, TBC1D4, GSK3A, GSK3B, FOXO1

Caption: Inhibition of the insulin signaling pathway by oxidative stress. Reactive oxygen species (ROS) interferes with insulin action by altering several substrates of the insulin signaling pathway. ROS activates serine/threonine kinases, including protein kinase C (PKC), c-Jun N-terminal kinase (JNK), and inhibitory κB kinase (IKK), which not only inhibit the activation of insulin receptor substrate (IRS) through serine phosphorylation but also induce inflammation by activating nuclear factor κB (NF-κB). In addition, ROS suppresses glucose absorption by degrading glucose transporter type 4 (GLUT4) in a casein kinase 2 (CK2)-dependent manner. Reactive nitrogen species (RNS) inhibits tyrosine phosphorylation of IRS and protein kinase B (AKT) activation by inducing nitration of tyrosine. Mitochondrial functional defects by ROS not only induce an explosive increase in oxidative stress but also suppress mitochondrial energy production, eventually leading to cell death. Tyr, tyrosine; Ser, serine; PIP2, phosphatidylinositol 4,5-bisphosphate; PIP3, phosphatidylinositol (3,4,5)-triphosphate; PI3K, phosphatidylinositol 3-kinases; PDK1, phosphatidylinositide-dependent protein kinase 1; mTORC2, mammalian target of rapamycin complex 2; FOXO1, forkhead box protein O1; GSK3, glycogen synthase kinase 3; AS160, AKT substrate of 160 kDa; acetyl-CoA, acetyl coenzyme A; mtDNA, mitochondrial DNA; TCA, tricarboxylic acid cycle; ETC, electron transport chain.
Paper: Can antioxidants be effective therapeutics for type 2 diabetes?. Soyoung Park, et al. Yeungnam Univ J Med. 2021 Apr;38(2):83-94. PMC8016622, F3
Pathway figure: Inhibition of the insulin signaling pathway by oxidative stress
